Organism: Escherichia coli K-12 MG1655
EC: 3.2.2.28
General function: base-excision repair, AP site formation
Specific function: Excises ethenocytosine and uracil, which can arise by alkylation or deamination of cytosine, respectively, from the corresponding mispairs with guanine in ds-DNA. It is capable of hydrolyzing the carbon-nitrogen bond between the sugar-phosphate backbone of the DNA and the mispaired base. The complementary strand guanine functions in substrate recognition. Required for DNA damage lesion repair in stationary-phase cells.

## Gene Ontology
Function: base-excision repair, AP site formation; cytoplasm; DNA binding; pyrimidine-specific mismatch base pair DNA N-glycosylase activity

Protein: G/U mismatch-specific DNA glycosylase (mug, b3068, UniProt P0A9H1)